Organism: Homo sapiens

Complexes listed under this subunit:
Interleukin-17A complex: [this subunit] x2 [ComplexPortal, PDB; PMID 31745337, 28254169, 34863654, 14755292, 20383173, 23023676; PDB:8USS, PDB:2vxs, PDB:8dyf, PDB:7ama, PDB:7z2m, PDB:5vb9, PDB:4qhu, PDB:7WKX]

Subunit: IL17A